Reaction: Acetoacetyl-CoA + Acrylate <-> Acetoacetate + Acryloyl-CoA (SABIO-RK)
MetaNetX Reaction: MNXR130267

Clostridium sp.: butyrate---acetoacetate CoA-transferase (EC 2.8.3.9). Source: Butyryl-CoA:Acetoacetate CoA-transferase from a Lysine-fermenting Clostridium (PMID 624727).
  Acetoacetyl-CoA + Acrylate => Acetoacetate + Acryloyl-CoA; cofactor Mg2+; rate law Ping Pong; pH 8.1, 25 °C; concentration(Acetoacetyl-CoA) 5e-05 M, Km(Acrylate) 0.04 M, concentration(unknown compound) 1.2e-05 to 0.00024 mg/ml, concentration(Acrylate) 0 to 0.01 M, concentration(Mg2+) 0.02 M